# peptidyl-prolyl cis-trans isomerase A (cyclophilin A)
KEGG ortholog K03767
Symbol: PPIA
EC: 5.2.1.8

## Pathways
* Cationic antimicrobial peptide (CAMP) resistance (map01503)
* Viral life cycle - HIV-1 (map03250)
* Necroptosis (map04217)

## Functional classification
* KEGG Orthology (KO) > Brite Hierarchies > Protein families: genetic information processing > Chaperones and folding catalysts
* KEGG Orthology (KO) > Brite Hierarchies > Protein families: signaling and cellular processes > Exosome
* Enzymes > 5. Isomerases > 5.2  cis-trans-Isomerases > 5.2.1  cis-trans Isomerases (only sub-subclass identified to date) > 5.2.1.8  peptidylprolyl isomerase
* Chaperones and folding catalysts > Protein folding catalysts > Peptidyl prolyl isomerase > Cyclophilin
* Exosome > Exosomal proteins > Proteins found in most exosomes

## Genes in model organisms
* Homo sapiens (human): PPIAL4H, PPIAP40, PPIAP59, PPIA, PPIAL4G, PPIAL4D, PPIAL4A, PPIAL4C, PPIAL4F, PPIAL4E
* Mus musculus (house mouse): Ppia, Gm9234
* Caenorhabditis elegans (nematode): cyn-1
* Escherichia coli K-12 MG1655: ppiA
* Rattus norvegicus (rat): Ppial4d, 100909955, 100911252, Ppia, Ppial4g
* Danio rerio (zebrafish): ppiab, ppiaa
* Mycobacterium tuberculosis H37Rv: ppiA
* Pseudomonas aeruginosa PAO1: ppiA

## Cross-references
* COG: COG0652
* GO: 0003755 0016018

## References
* Liu J and Walsh CT. Peptidyl-prolyl cis-trans-isomerase from Escherichia coli: a periplasmic homolog of cyclophilin that is not inhibited by cyclosporin A. Proc Natl Acad Sci U S A 87:4028-32 (1990) PMID:2190212
* Sherry B et al. Identification of cyclophilin as a proinflammatory secretory product of lipopolysaccharide-activated macrophages. Proc Natl Acad Sci U S A 89:3511-5 (1992) PMID:1565646
* Hayano T et al. Two distinct forms of peptidylprolyl-cis-trans-isomerase are expressed separately in periplasmic and cytoplasmic compartments of Escherichia coli cells. Biochemistry 30:3041-8 (1991) PMID:2007139
